1-hexadecanoyl-2-[9-hydroperoxy-(10E-octadecenoyl)]-sn-glycero-3-phosphocholine + H2O = 9-hydroperoxy-10E-octadecenoate + 1-hexadecanoyl-sn-glycero-3-phosphocholine + H(+)
Rhea reaction RHEA:41151

Left side:
- 1-hexadecanoyl-2-[9-hydroperoxy-(10E-octadecenoyl)]-sn-glycero-3-phosphocholine [1-palmitoyl-2-[(10E)-9-hydroperoxyoctadecenoyl]-sn-glycero-3-phosphocholine]: CHEBI:77753; formula C42H82NO10P, charge 0; SMILES CCCCCCC/C=C/C(CCCCCCCC(=O)O[C@H](COC(=O)CCCCCCCCCCCCCCC)COP(=O)([O-])OCC[N+](C)(C)C)OO
- H2O [water]: CHEBI:15377; formula H2O, charge 0; SMILES O
Right side:
- 9-hydroperoxy-10E-octadecenoate: CHEBI:77754; formula C18H33O4, charge -1; SMILES CCCCCCC/C=C/C(CCCCCCCC(=O)[O-])OO
- 1-hexadecanoyl-sn-glycero-3-phosphocholine: CHEBI:72998; formula C24H50NO7P, charge 0; SMILES CCCCCCCCCCCCCCCC(=O)OC[C@@H](O)COP(=O)([O-])OCC[N+](C)(C)C
- H(+) [hydron]: CHEBI:15378; formula H, charge 1; SMILES [H+]
Reaction SMILES (left to right): CCCCCCC/C=C/C(CCCCCCCC(=O)O[C@H](COC(=O)CCCCCCCCCCCCCCC)COP(=O)([O-])OCC[N+](C)(C)C)OO.[H]O[H]>>CCCCCCC/C=C/C(CCCCCCCC(=O)[O-])OO.CCCCCCCCCCCCCCCC(=O)OC[C@@H](O)COP(=O)([O-])OCC[N+](C)(C)C.[H+]
Status: approved, chemically balanced.

Enzymes curated in Swiss-Prot (5 proteins, 5 organisms):
- Homo sapiens (Human): PLA2G7, Platelet-activating factor acetylhydrolase (Q13093; physiological direction left-to-right; experimental; PMID:16371369, PMID:17090529)
- Bos taurus (Bovine): PLA2G7, Platelet-activating factor acetylhydrolase (Q28017; physiological direction left-to-right; by similarity)
- Canis lupus familiaris (Dog) (Canis familiaris): PLA2G7, Platelet-activating factor acetylhydrolase (Q28262; physiological direction left-to-right; by similarity)
- Cavia porcellus (Guinea pig): PLA2G7, Platelet-activating factor acetylhydrolase (P70683; physiological direction left-to-right; by similarity)
- Mus musculus (Mouse): Pla2g7, Platelet-activating factor acetylhydrolase (Q60963; physiological direction left-to-right; by similarity)

Literature: PMID:17090529
